superpathway of polymethylated quercetin/quercetagetin glucoside biosynthesis (Chrysosplenium)

Source: MetaCyc pathway diagram

Processes:
1. SAM + 3-O-methylquercetin => SAH + 3,7-dimethylquercetin
   catalysed by: 3-O-methylquercetin 7-O-methyltransferase (inhibited by Cu2+, Co2+, 3,7-dimethylquercetin, SAH, Zn2+, N-ethylmaleimide, p-chloromercuribenzoate, Ca2+); flavonol 7/4'-methyltransferase
2. SAM + 3,7-dimethylquercetin => SAH + H+ + 3,7,4'-trimethylquercetin
   catalysed by: 3,7dimethylquercetin/quercetagetin 4'-O-methyltransferase (inhibited by N-ethylmaleimide, p-chloromercuribenzoate, SAH, 3,7,4'-trimethylquercetin)
3. 3,7,4'-trimethylquercetin + 2-oxoglutarate + O2 => succinate + CO2 + 3,7,4'-trimethylquercetagetin
   catalysed by: flavonol 6-hydroxylase (inhibited by EDTA, 3,7,4'-trimethylquercetagetin)
4. 2-oxoglutarate + O2 + 3,7-dimethylquercetin => 3,7-dimethylquercetagetin + succinate + CO2
   catalysed by: flavonol 6-hydroxylase (inhibited by EDTA)
5. SAM + 3,7-dimethylquercetagetin => SAH + H+ + 3,7,4'-trimethylquercetagetin
   catalysed by: 3,7dimethylquercetin/quercetagetin 4'-O-methyltransferase (inhibited by N-ethylmaleimide, p-chloromercuribenzoate)
6. 3,7,4'-trimethylquercetagetin + SAM => 3,6,7,4'-tetramethylquercetagetin + SAH + H+
   catalysed by: methylquercetagetin 6-O-methyltransferase (inhibited by EDTA, p-chloromercuribenzoate, K+, Mn2+, Ca2+)
7. SAM + 3,7-dimethylquercetagetin => H+ + 3,6,7-trimethylquercetagetin + SAH
   catalysed by: methylquercetagetin 6-O-methyltransferase (inhibited by p-chloromercuribenzoate, EDTA, Mn2+, Ca2+, K+)
8. SAM + 3,6,7-trimethylquercetagetin => H+ + SAH + 3,6,7,4'-tetramethylquercetagetin
   catalysed by: methylquercetagetin-O-methyltransferase
9. H+ + NADPH + 3,6,7,4'-tetramethylquercetagetin + O2 => 2'-hydroxy 3,6,7,4'-tetramethylquercetagetin + H2O + NADP+
10. SAM + 2'-hydroxy 3,6,7,4'-tetramethylquercetagetin => 3,6,7,2',4'-pentamethylquercetagetin + SAH + H+
11. UDP-α-D-glucose + 3,6,7,2',4'-pentamethylquercetagetin => 3,6,7,2',4'-pentamethylquercetagetin 3'-O-β-D-glucoside + H+ + UDP
   catalysed by: flavonol 3'-O-glucosyltransferase (inhibited by N-ethylmaleimide, 3,6,7,2',4'-pentamethylquercetagetin 3'-O-β-D-glucoside, mercuriphenyl acetate, Cu2+, Fe2+, p-chloromercuribenzoate, Zn2+)
12. 2'-hydroxy 3,6,7,4'-tetramethylquercetagetin + UDP-α-D-glucose => 2'-hydroxy 3,6,7,4'-tetramethylquercetagetin 3'-O-β-D-glucoside + H+ + UDP
   catalysed by: flavonol 3'-O-glucosyltransferase (inhibited by p-chloromercuribenzoate, Fe2+, Zn2+, Cu2+, mercuriphenyl acetate, 2'-hydroxy 3,6,7,4'-tetramethylquercetagetin 3'-O-β-D-glucoside, N-ethylmaleimide)
13. 2'-hydroxy 3,6,7,4'-tetramethylquercetagetin 3'-O-β-D-glucoside + SAM => H+ + SAH + 3,6,7,2',4'-pentamethylquercetagetin 3'-O-β-D-glucoside
   catalysed by: methyl-quercetin/quercetagetin glucoside 2'/3'-Omethyltransferase (inhibited by Zn2+, N-ethylmaleimide, mercuriphenyl acetate)
14. SAM + 2'-hydroxy 3,6,7,4'-tetramethylquercetagetin => H+ + SAH + 2'-hydroxy 3,6,7,3',4'-pentamethylquercetagetin
   catalysed by: methyl-quercetin/quercetagetin 3'/5'-O-methyltransferase (inhibited by Ni2+, p-chloromercuribenzoate)
15. SAM + 3,6,7,4'-tetramethylquercetagetin => SAH + 3,6,7,3',4'-pentamethylquercetagetin + H+
   catalysed by: methyl-quercetin/quercetagetin 3'/5'-O-methyltransferase (inhibited by p-chloromercuribenzoate, Ni2+)
16. O2 + 3,7,4'-trimethylquercetin + NADPH + H+ => NADP+ + 2'-hydroxy 3,7,4'-trimethylquercetin + H2O
17. 2'-hydroxy 3,7,4'-trimethylquercetin + UDP-α-D-glucose => 3,7,4'-trimethylquercetin 2'-O-β-D-glucoside + H+ + UDP
   catalysed by: flavonol 2'-O-glucosyltransferase (inhibited by Cu2+, mercuriphenyl acetate, Zn2+, p-chloromercuribenzoate, Fe2+, 3,7,4'-trimethylquercetin 2'-O-β-D-glucoside, N-ethylmaleimide)
18. SAM + 3,7,4'-trimethylquercetin 2'-O-β-D-glucoside => 3,7,3',4'-tetramethylquercetin 2'-O-β-D-glucoside + H+ + SAH
   catalysed by: methyl-quercetin/quercetagetin glucoside 2'/3'-Omethyltransferase (inhibited by Zn2+, mercuriphenyl acetate, N-ethylmaleimide)
19. 3,6,7,4'-tetramethylquercetagetin + UDP-α-D-glucose => UDP + H+ + 3,6,7,4'-tetramethylquercetagetin 3'-O-β-D-glucoside
   catalysed by: flavonol 3'-O-glucosyltransferase (inhibited by p-chloromercuribenzoate, N-ethylmaleimide, mercuriphenyl acetate, Fe2+, Cu2+, Zn2+)
20. 2'-hydroxy 3,7,4'-trimethylquercetin + SAM => 2'-hydroxy 3,7,3',4'-tetramethylquercetin + H+ + SAH
   catalysed by: methyl-quercetin/quercetagetin 3'/5'-O-methyltransferase (inhibited by Ni2+, p-chloromercuribenzoate)
21. 2'-hydroxy 3,7,3',4'-tetramethylquercetin + UDP-α-D-glucose => 3,7,3',4'-tetramethylquercetin 2'-O-β-D-glucoside + H+ + UDP
   catalysed by: flavonol 2'-O-glucosyltransferase (inhibited by mercuriphenyl acetate, Fe2+, Cu2+, p-chloromercuribenzoate, 3,7,3',4'-tetramethylquercetin 2'-O-β-D-glucoside, N-ethylmaleimide, Zn2+)
22. 3,7-dimethylquercetagetin + SAM => H+ + 3,7,3'-trimethylquercetagetin + SAH
   catalysed by: methylquercetagetin-O-methyltransferase
23. 3,7,3'-trimethylquercetagetin + SAM => SAH + 3,6,7,3'-tetramethylquercetagetin + H+
   catalysed by: methylquercetagetin 6-O-methyltransferase (inhibited by Mn2+, EDTA, 3,7,3'-trimethylquercetagetin, Ca2+, p-chloromercuribenzoate, K+, SAH)
24. UDP-α-D-glucose + 3,7,4'-trimethylquercetagetin => UDP + H+ + 3,7,4'-trimethylquercetagetin 3'-O-β-D-glucoside
   catalysed by: flavonol 3'-O-glucosyltransferase (inhibited by N-ethylmaleimide, p-chloromercuribenzoate, mercuriphenyl acetate, Cu2+, Fe2+, Zn2+)
25. SAM + 3,7,4'-trimethylquercetin => SAH + H+ + 3,7,3',4'-tetramethylquercetin
   catalysed by: methyl-quercetin/quercetagetin 3'/5'-O-methyltransferase (inhibited by Ni2+, p-chloromercuribenzoate)

Identifier: PWY-7149
